Ortholog: Asfivirus probable AP endonuclease
KEGG ortholog K26431
EC: 3.1.21.-

Functional classification:
KEGG Orthology (KO) > Brite Hierarchies > Viral protein families > Viral proteins
Viral proteins > dsDNA viruses > Asfivirus

Cross-references:
GO: 0008408 0004519

References:
Yanez RJ et al. Analysis of the complete nucleotide sequence of African swine fever virus. Virology 208:249-78 (1995) doi:10.1006/viro.1995.1149
Redrejo-Rodriguez M et al. African swine fever virus protein pE296R is a DNA repair apurinic/apyrimidinic endonuclease required for virus growth in swine macrophages. J Virol 80:4847-57 (2006) doi:10.1128/JVI.80.10.4847-4857.2006
